Potential impact of bone tissue engineering in the clinic
The potential impact of bone tissue engineering in the clinic. Ruchi Mishra, et al. Regen Med. 2016 Sep;11(6):571-587. PMC5007661, F4

BMP attaches to extracellular matrix (A) through the binding of integrins (B). The cascade of events after the binding of BMP (C) to its receptors (D) include the activation of R-SMAD (SMAD 1, 5 and 8) through phosphorylation (E), thereafter, binding with SMAD 4 to form a complex that enters the nucleus and binds to DNA causing the transcription of osteoblastic genes.

Possible Homo sapiens genes, matched automatically to the figure's text: BMP8B, GDF5, BMP15, BMP5, BMP6, BMP1, BMP7, GDF3, GDF6, SMAD4, BMP2, BMP3, SMAD9, BMP4, SMAD5, GDF2, BMP8A, SMAD3, GDF1, SMAD6, SMAD7, SMAD1, SMAD2, BMP10, GDF7
